Organism: Bovine herpesvirus 4 (strain LVR140) (BoHV-4) (Movar virus)

Member: Beta-1,3-galactosyl-O-glycosyl-glycoprotein beta-1,6-N-acetylglucosaminyltransferase, gene Bo17, UniProt Q805R1, EC 2.4.1.102, 2.4.1.148, 2.4.1.150
  a 3-O-[beta-D-galactosyl-(1->3)-N-acetyl-alpha-D-galactosaminyl]-L-seryl-[protein] + UDP-N-acetyl-alpha-D-glucosamine = 3-O-{beta-D-galactosyl-(1->3)-[N-acetyl-beta-D-glucosaminyl-(1->6)]-N-acetyl-alpha-D-galactosaminyl}-L-seryl-[protein] + UDP + H(+) [RHEA:56212]
  a 3-O-[beta-D-galactosyl-(1->3)-N-acetyl-alpha-D-galactosaminyl]-L-threonyl-[protein] + UDP-N-acetyl-alpha-D-glucosamine = a 3-O-{beta-D-galactosyl-(1->3)-[N-acetyl-beta-D-glucosaminyl-(1->6)]-N-acetyl-alpha-D-galactosaminyl}-L-threonyl-[protein] + UDP + H(+) [RHEA:56216]
  a beta-D-Gal-(1->4)-beta-D-GlcNAc-(1->3)-beta-D-Gal-(1->4)-beta-D-GlcNAc derivative + UDP-N-acetyl-alpha-D-glucosamine = a beta-D-Gal-(1->4)-beta-D-GlcNAc-(1->3)-[beta-D-GlcNAc-(1->6)]-beta-D-Gal-(1->4)-N-acetyl-beta-D-GlcNAc derivative + UDP + H(+) [RHEA:54820]
  3-O-[N-acetyl-beta-D-glucosaminyl-(1->3)-N-acetyl-alpha-D-galactosaminyl]-L-seryl-[protein] + UDP-N-acetyl-alpha-D-glucosamine = 3-O-[N-acetyl-beta-D-glucosaminyl-(1->3)-[N-acetyl-beta-D-glucosaminyl-(1->6)]-N-acetyl-alpha-D-galactosaminyl]-L-seryl-[protein] + UDP + H(+) [RHEA:56188]
  a 3-O-[N-acetyl-beta-D-glucosaminyl-(1->3)-N-acetyl-alpha-D-galactosaminyl]-L-threonyl-[protein] + UDP-N-acetyl-alpha-D-glucosamine = 3-O-[N-acetyl-beta-D-glucosaminyl-(1->3)-[N-acetyl-beta-D-glucosaminyl-(1->6)]-N-acetyl-alpha-D-galactosaminyl]-L-threonyl-[protein] + UDP + H(+) [RHEA:56192]
  Location: Host Golgi apparatus membrane; Single-pass type II membrane protein
  Function: Non-essential glycosyltransferase that can synthesize all known mucin beta 6 N-acetylglucosaminides. Mediates core 2 and core 4 O-glycan branching, 2 important steps in mucin-type biosynthesis. Has also I-branching enzyme activity by converting linear into branched poly-N-acetyllactosaminoglycans. Contributes to the post-translational modifications of structural proteins.

Pathway: protein glycosylation (protein modification) in Bovine herpesvirus 4 (strain LVR140) (BoHV-4) (Movar virus).
